Type: protein
Organism: Homo sapiens

Targets:
[this protein] up-regulates Adipogenesis (phenotype) (indirect). PMID 12821652
[this protein] up-regulates NR2E3 (indirect). PMID 15190009
[this protein] up-regulates the activity of OPHN1 by binding. PMID 35267019
[this protein] represses the expression of ARNTL by transcriptional regulation. PMID 21881539, PMID 24577401, PMID 20817722
[this protein] represses the expression of NPAS2 by transcriptional regulation. PMID 20817722

Regulator: NR1D1
Identifier: P20393
Protein name: Nuclear receptor subfamily 1 group D member 1